Fatty acid biosynthesis in Salmonella typhimurium (strain LT2 / SGSC1412 / ATCC 700720)

Class: Lipid metabolism

Member: Acyl carrier protein, gene acpP (STM1196), UniProt P0A6B1
  Location: Cytoplasm
  Function: Carrier of the growing fatty acid chain in fatty acid biosynthesis.
  Evidence for the pathway: by sequence model
Member: 3-hydroxydecanoyl-[acyl-carrier-protein] dehydratase, gene fabA (STM1067), UniProt P64105, EC 4.2.1.59, 5.3.3.14
  a (3R)-hydroxyacyl-[ACP] = a (2E)-enoyl-[ACP] + H2O [RHEA:13097]
  (3R)-hydroxydecanoyl-[ACP] = (2E)-decenoyl-[ACP] + H2O [RHEA:41860]
  (2E)-decenoyl-[ACP] = (3Z)-decenoyl-[ACP] [RHEA:23568]
  Location: Cytoplasm
  Function: Necessary for the introduction of cis unsaturation into fatty acids. Catalyzes the dehydration of (3R)-3-hydroxydecanoyl-ACP to E-(2)-decenoyl-ACP and then its isomerization to Z-(3)-decenoyl-ACP. Can catalyze the dehydratase reaction for beta-hydroxyacyl-ACPs with saturated chain lengths up to 16:0, being most active on intermediate chain length.
  Evidence for the pathway: by sequence model
Member: Malonyl CoA-acyl carrier protein transacylase, gene fabD (STM1194), UniProt O85140, EC 2.3.1.39
  holo-[ACP] + malonyl-CoA = malonyl-[ACP] + CoA [RHEA:41792]
Member: 3-oxoacyl-[acyl-carrier-protein] reductase FabG, gene fabG (STM1195), UniProt P0A2C9, EC 1.1.1.100
  a (3R)-hydroxyacyl-[ACP] + NADP(+) = a 3-oxoacyl-[ACP] + NADPH + H(+) [RHEA:17397]
Member: Beta-ketoacyl-[acyl-carrier-protein] synthase III, gene fabH (STM1193), UniProt O85139, EC 2.3.1.180
  malonyl-[ACP] + acetyl-CoA + H(+) = 3-oxobutanoyl-[ACP] + CO2 + CoA [RHEA:12080]
  Location: Cytoplasm
  Function: Catalyzes the condensation reaction of fatty acid synthesis by the addition to an acyl acceptor of two carbons from malonyl-ACP. Catalyzes the first condensation reaction which initiates fatty acid synthesis and may therefore play a role in governing the total rate of fatty acid production. Possesses both acetoacetyl-ACP synthase and acetyl transacylase activities. Its substrate specificity determines the biosynthesis of branched-chain and/or straight-chain of fatty acids.
  Evidence for the pathway: by sequence model
Member: Enoyl-[acyl-carrier-protein] reductase [NADH] FabI, gene fabI (STM1700), UniProt P16657, EC 1.3.1.9
  a 2,3-saturated acyl-[ACP] + NAD(+) = a (2E)-enoyl-[ACP] + NADH + H(+) [RHEA:10240]
  Function: Catalyzes the reduction of a carbon-carbon double bond in an enoyl moiety that is covalently linked to an acyl carrier protein (ACP). Involved in the elongation cycle of fatty acid which are used in the lipid metabolism and in the biotin biosynthesis (By similarity).
